Hyperfluorescence Imaging of Kidney Cancer Enabled by Renal Secretion Pathway Dependent Efflux Transport
Hyperfluorescence Imaging of Kidney Cancer Enabled by Renal Secretion Pathway Dependent Efflux Transport. Bujie Du, et al. Angew Chem Int Ed Engl. ;60(1):351-359. PMC8635778, S1

Two distinct renal clearance pathways in the kidneys as well as renal cell carcinoma (RCC) targeting of fluorescent agents. a) Glomerular filtration happens at the glomeruli (G) and is a passive, non-specific process to eliminate molecules and nanoparticles from glomerular capillaries to Bowman’s space as long as their sizes are below the kidney filtration threshold (≈6 nm or 40 kDa). The filtrated molecules are then transported into bladder by travelling through the renal tubules of the nephrons such as proximal tubules (PT). b) The renal tubular secretion is an active, specific process for removal of small molecules from peritubular capillary (PTC) to renal tubular lumen through 1) binding of the molecule to the transporters on the basolateral side of tubular cells, influx into the cells and 2) efflux from the luminal side of tubular cells. Arrows indicate the direction of transport of exogenous substances. c) RCC originates from the renal tubular epithelial cells because of genetic mutation. d) For fluorescent-guided partial nephrectomy for RCC, fluorescent agents that selectively target kidney cancers over normal kidney tissues (hyperfluorescent) are preferred to improve the precision of tumor removal and preservation of kidney functions. However, most of current agents, especially for passive targeting agent, are retained in and light up normal kidney tissue, resulting in hypofluorescent imaging of primary RCC.
